Elongator core complex
Homo sapiens, CORUM

The core-Elongator complex does not have histone acetyltransferase activity despite containing the catalytic Elp3 subunit.

Functions: nucleus; DNA-templated transcription elongation
Purification: cosedimentation through density gradient
Reference: PMID 11714725

Subunits (3):
- ELP3 (elongator acetyltransferase complex subunit 3): Elongator complex protein 3
- ELP1 (elongator acetyltransferase complex subunit 1): Elongator complex protein 1
- ELP2 (elongator acetyltransferase complex subunit 2): Elongator complex protein 2
